MNXR199886: reaction in the MetaNetX namespace

Reaction: CO2 (MNXM13) + benzene (MNXM1651) = H(+) (MNXM1) + benzoate (MNXM217)
Mass and charge balanced.
Compounds:
- CO2 (MNXM13; chebi:16526), CO2, charge 0, SMILES O=C=O
- benzene (MNXM1651; chebi:16716), C6H6, charge 0, SMILES C1=CC=CC=C1
- H(+) (MNXM1; mnx:PROTON), H, charge 1, SMILES [H+]
- benzoate (MNXM217; chebi:16150), C7H5O2, charge -1, SMILES O=C([O-])C1=CC=CC=C1
EC numbers: 4.1.1

The same reaction in each source database:
- MetaCyc RXN-23214: benzene + CO2 => benzoate + H+
